# The Pseudomonas syringae HrpZ Target Host Cell Membrane Cation Channel (HrpZ) Family (TC 1.C.56)

Transporter Classification Database family. Class 1: Channels/Pores; subclass 1.C: Pore-Forming Toxins (Proteins and Peptides). Superfamily: RTX-toxin Superfamily. 4 transport systems.

1.C.56.1.1  The HrpZ cation-selective channel protein of 341 aas.
Example: HrpZ of Pseudomonas syringae [Pseudomonas syringae]
Substrates: cation
Protein: hrpZ (P35674) - Harpin HrpZ - Pseudomonas syringae pv. syringae - Secreted
PMIDs: 8324821, 8106313, 7579616, 7579617
Pfam: PF04877

1.C.56.1.2  HrpZ of 293 aas
Example: HrpZ of Pseudomonas brassicacearum
Substrates: molecule
Protein: W8PJZ1 - Type III secretion protein HrpZ - Pseudomonas brassicacearum

1.C.56.1.3  HrpZ of 314 aas
Example: HrpZ of Pseudomonas viridiflava
Substrates: molecule
Protein: A8E3Q1 - HrpZ - Pseudomonas viridiflava

1.C.56.1.4  HrpZ of 336 aas
Example: HrpZ of Marinomonas mediterranea
Substrates: molecule
Protein: F2JTE2 - HrpZ family protein - Marinomonas mediterranea (strain ATCC 700492 / JCM 21426 / NBRC 103028 / MMB-1)